Organism: Homo sapiens

Regulation collected from pathway and interaction resources:
1. SRI (Sorcin) inhibits [this gene product] [HPRD, Lit-BM-17, SPIKE, Wang; PMID 9268363, 17699613, 16189514]
2. PRKCA (Protein kinase C alpha type) acts on [this gene product] [HPRD, PhosphoPoint; PMID 11278415]
3. PRKCB (Protein kinase C beta type) acts on [this gene product] [HPRD, PhosphoPoint; PMID 11278415]
4. PRKCG (Protein kinase C gamma type) acts on [this gene product] [HPRD, PhosphoPoint; PMID 11278415]
5. AR (Androgen receptor) regulates transcription of [this gene product] [HTRIdb; PMID 20610535]
6. hsa-miR-155* targets the mRNA of [this gene product] [ncRDeathDB; PMID 25339368]
7. hsa-miR-155-5p targets the mRNA of [this gene product] [ncRDeathDB; PMID 25339368]
8. Binding partners, no direction known: ALG2 [Lit-BM-17, SPIKE; PMID 12445460, 20691033, 18256029]; APC [SPIKE; PMID 20936779]; PDCD6 [ELM, HPRD; PMID 12445460]; S100A10 [HPRD, SPIKE; PMID 1533123, 16189514]

Intercellular roles and location: intracellular

Target: ANXA7
Identifier: P20073
Protein name: Annexin A7